Molecular control of alveolar morphogenesis
Key stages in mammary gland development - The alveolar switch: coordinating the proliferative cues and cell fate decisions that drive the formation of lobuloalveoli from ductal epithelium. Samantha R Oakes, et al. Breast Cancer Res. 2006;8(2):207-207. PMC1557712, Figure 2

Molecular control of alveolar morphogenesis. Signalling from the progesterone receptor (Pgr) and prolactin receptor (Prlr) is essential for alveolar morphogenesis in pregnancy. Increases in serum progesterone (Pg) and prolactin (Prl) result in luminal cell proliferation during early pregnancy, which continues throughout gestation. (a,b) Heterogenous receptor patterning is essential for complete alveolar morphogenesis. (a) Transforming growth factor (Tgf)-β1 signalling via phosphorylation of Smad results in the transcription of target genes, which act to control proliferation in steroid receptor positive cells. Wnt4 and RankL are transcribed in response to Pgr signalling, probably in cooperation with Prl signalling, and appear to stimulate proliferation of neighbouring cells via paracrine mechanisms. (b) RankL binds to its receptor Rank in a neighbouring cell and activates the RankL/nuclear factor (NF)-κB pathway, resulting in cyclin-D1 (Ccnd1) transcription and proliferation. Wnt4 binds and activates its target β-catenin, which has specific roles for both luminal and myo-epithelium for cell fate decisions involving both proliferation and differentiation. (a,c) Prl binds to Prlr and activates the Jak2/Stat5 cascade, resulting in the transcription of genes, including various transcription factors (TF) involved in epithelial morphogenesis and branching (Wnt4), establishment of epithelial polarity and cell-cell interactions (claudins and connexins), stromal epithelial interactions (collagen and laminin), proteins that regulate their own pathway (Socs1/2) and lactation (serotonin and milk proteins). Prl signalling also results in the transcription of cyclin D1 via an insulin growth factor 2 dependent mechanism. The ets transcription factor Elf5, transcribed in response to Prl, can completely compensate for the loss of Prlr signalling. Laminin in the extracellular matrix binds to β1-integrin when contact between the basement membrane and the luminal epithelium is established, and is essential for the maintenance of alveolar cell polarity and differentiation. ErbB4 and its ligands complement Prlr signalling as activation of ErbB4 results in Stat5 phosphorylation and translocation to the nucleus. GJ, gap junction; L, lipid droplet; TJ, tight junction.

Possible Homo sapiens genes, matched automatically to the figure's text: PGR, SOCS2, SOCS1, ELF5, EIF5, IGF2, WNT4, TF, CEND1, CTNNB1, ERBB4, TGFB1
